Reaction: a pseudouridine32 in tRNA = tRNA-uridine32
Mass and charge balanced.
Compounds:
- a pseudouridine32 in tRNA (MNXM13185; metacycM:tRNA-pseudouridine32), C9H10N2O12P2*2, charge -2, SMILES [*]OP(=O)([O-])OC[C@H]1O[C@@H](C2=CNC(=O)NC2=O)[C@H](O)[C@@H]1OP(=O)([O-])O[*]
- tRNA-uridine32 (MNXM722278; seedM:cpd28588), C9H10N2O12P2*2, charge -2, SMILES [*]OP(=O)([O-])OC[C@H]1O[C@@H](N2C=CC(=O)NC2=O)[C@H](O)[C@@H]1OP(=O)([O-])O[*]

The same reaction in each source database:
- ModelSEED: tRNA-uridine32 = tRNA-pseudouridine32

Names: pseudouridine synthase RluA (ambiguous); Pus9p; RXN-11842.c; Rib2/Pus8p; RluA (ambiguous); tRNA pseudouridine32 synthase; tRNA-uridine32 uracil mutase; tRNA pseudouridine(32) synthase
EC numbers: 5.4.99.28 (tRNA pseudouridine(32) synthase)
Source identifiers: ModelSEED rxn22182
MetaNetX MNXR176183
